trehalose biosynthesis VII (PWY-5985)

Organism: Pseudomonas aeruginosa PAO1
Source: PAMDB

Proteins
probable trehalose synthase (PA2152)

Metabolites
UDP-alpha-D-glucose; alpha,alpha-trehalose; UDP; H+